SYT12: pathway-derived functional interactions
Reactome functional interaction network. Organism: Homo sapiens.

SYT12 is functionally linked, without direction, to [same complex, shared input] NRXN1, NRXN2, NRXN3.